4-(5-benzo(1,3)dioxol-5-yl-4-pyridin-2-yl-1H-imidazol-2-yl)benzamide (part 101 of 119)
Homo sapiens, Comparative Toxicogenomics Database, MeSH C459179

- [NOG protein co-treated with trichostatin A co-treated with dorsomorphin co-treated with 4-(5-benzo(1,3)dioxol-5-yl-4-pyridin-2-yl-1H-imidazol-2-yl)benzamide] results in decreased expression of THAP2 mRNA (PMID 27188386)
- [NOG protein co-treated with trichostatin A co-treated with dorsomorphin co-treated with 4-(5-benzo(1,3)dioxol-5-yl-4-pyridin-2-yl-1H-imidazol-2-yl)benzamide] results in decreased expression of THAP9 mRNA (PMID 27188386)
- [NOG protein co-treated with trichostatin A co-treated with dorsomorphin co-treated with 4-(5-benzo(1,3)dioxol-5-yl-4-pyridin-2-yl-1H-imidazol-2-yl)benzamide] results in decreased expression of THNSL1 mRNA (PMID 27188386)
- [NOG protein co-treated with trichostatin A co-treated with dorsomorphin co-treated with 4-(5-benzo(1,3)dioxol-5-yl-4-pyridin-2-yl-1H-imidazol-2-yl)benzamide] results in decreased expression of THYN1 mRNA (PMID 27188386)
- [NOG protein co-treated with trichostatin A co-treated with dorsomorphin co-treated with 4-(5-benzo(1,3)dioxol-5-yl-4-pyridin-2-yl-1H-imidazol-2-yl)benzamide] results in decreased expression of TIA1 mRNA (PMID 27188386)
- [NOG protein co-treated with trichostatin A co-treated with dorsomorphin co-treated with 4-(5-benzo(1,3)dioxol-5-yl-4-pyridin-2-yl-1H-imidazol-2-yl)benzamide] results in decreased expression of TIGD1 mRNA (PMID 27188386)
- [NOG protein co-treated with trichostatin A co-treated with dorsomorphin co-treated with 4-(5-benzo(1,3)dioxol-5-yl-4-pyridin-2-yl-1H-imidazol-2-yl)benzamide] results in decreased expression of TIGD2 mRNA (PMID 27188386)
- [NOG protein co-treated with trichostatin A co-treated with dorsomorphin co-treated with 4-(5-benzo(1,3)dioxol-5-yl-4-pyridin-2-yl-1H-imidazol-2-yl)benzamide] results in decreased expression of TIMP3 mRNA (PMID 27188386)
- [NOG protein co-treated with trichostatin A co-treated with dorsomorphin co-treated with 4-(5-benzo(1,3)dioxol-5-yl-4-pyridin-2-yl-1H-imidazol-2-yl)benzamide] results in decreased expression of TJP3 mRNA (PMID 27188386)
- [NOG protein co-treated with trichostatin A co-treated with dorsomorphin co-treated with 4-(5-benzo(1,3)dioxol-5-yl-4-pyridin-2-yl-1H-imidazol-2-yl)benzamide] results in decreased expression of TK2 mRNA (PMID 27188386)
- [NOG protein co-treated with trichostatin A co-treated with dorsomorphin co-treated with 4-(5-benzo(1,3)dioxol-5-yl-4-pyridin-2-yl-1H-imidazol-2-yl)benzamide] results in decreased expression of TLE4 mRNA (PMID 27188386)
- [NOG protein co-treated with trichostatin A co-treated with dorsomorphin co-treated with 4-(5-benzo(1,3)dioxol-5-yl-4-pyridin-2-yl-1H-imidazol-2-yl)benzamide] results in decreased expression of TLK1 mRNA (PMID 27188386)
- [NOG protein co-treated with trichostatin A co-treated with dorsomorphin co-treated with 4-(5-benzo(1,3)dioxol-5-yl-4-pyridin-2-yl-1H-imidazol-2-yl)benzamide] results in decreased expression of TLK2 mRNA (PMID 27188386)
- [NOG protein co-treated with trichostatin A co-treated with dorsomorphin co-treated with 4-(5-benzo(1,3)dioxol-5-yl-4-pyridin-2-yl-1H-imidazol-2-yl)benzamide] results in decreased expression of TMEM158 mRNA (PMID 27188386)
- [NOG protein co-treated with trichostatin A co-treated with dorsomorphin co-treated with 4-(5-benzo(1,3)dioxol-5-yl-4-pyridin-2-yl-1H-imidazol-2-yl)benzamide] results in decreased expression of TMEM170B mRNA (PMID 27188386)
- [NOG protein co-treated with trichostatin A co-treated with dorsomorphin co-treated with 4-(5-benzo(1,3)dioxol-5-yl-4-pyridin-2-yl-1H-imidazol-2-yl)benzamide] results in decreased expression of TMEM178A mRNA (PMID 27188386)
- [NOG protein co-treated with trichostatin A co-treated with dorsomorphin co-treated with 4-(5-benzo(1,3)dioxol-5-yl-4-pyridin-2-yl-1H-imidazol-2-yl)benzamide] results in decreased expression of TMEM209 mRNA (PMID 27188386)
- [NOG protein co-treated with trichostatin A co-treated with dorsomorphin co-treated with 4-(5-benzo(1,3)dioxol-5-yl-4-pyridin-2-yl-1H-imidazol-2-yl)benzamide] results in decreased expression of TMEM237 mRNA (PMID 27188386)
- [NOG protein co-treated with trichostatin A co-treated with dorsomorphin co-treated with 4-(5-benzo(1,3)dioxol-5-yl-4-pyridin-2-yl-1H-imidazol-2-yl)benzamide] results in decreased expression of TMEM255A mRNA (PMID 27188386)
- [NOG protein co-treated with trichostatin A co-treated with dorsomorphin co-treated with 4-(5-benzo(1,3)dioxol-5-yl-4-pyridin-2-yl-1H-imidazol-2-yl)benzamide] results in decreased expression of TMEM35A mRNA (PMID 27188386)
- [NOG protein co-treated with trichostatin A co-treated with dorsomorphin co-treated with 4-(5-benzo(1,3)dioxol-5-yl-4-pyridin-2-yl-1H-imidazol-2-yl)benzamide] results in decreased expression of TMEM47 mRNA (PMID 27188386)
- [NOG protein co-treated with trichostatin A co-treated with dorsomorphin co-treated with 4-(5-benzo(1,3)dioxol-5-yl-4-pyridin-2-yl-1H-imidazol-2-yl)benzamide] results in decreased expression of TMEM74 mRNA (PMID 27188386)
- [NOG protein co-treated with trichostatin A co-treated with dorsomorphin co-treated with 4-(5-benzo(1,3)dioxol-5-yl-4-pyridin-2-yl-1H-imidazol-2-yl)benzamide] results in decreased expression of TMEM88 mRNA (PMID 27188386)
- [NOG protein co-treated with trichostatin A co-treated with dorsomorphin co-treated with 4-(5-benzo(1,3)dioxol-5-yl-4-pyridin-2-yl-1H-imidazol-2-yl)benzamide] results in decreased expression of TMEM98 mRNA (PMID 27188386)
- [NOG protein co-treated with trichostatin A co-treated with dorsomorphin co-treated with 4-(5-benzo(1,3)dioxol-5-yl-4-pyridin-2-yl-1H-imidazol-2-yl)benzamide] results in decreased expression of TMPO-AS1 mRNA (PMID 27188386)
- [NOG protein co-treated with trichostatin A co-treated with dorsomorphin co-treated with 4-(5-benzo(1,3)dioxol-5-yl-4-pyridin-2-yl-1H-imidazol-2-yl)benzamide] results in decreased expression of TMPO mRNA (PMID 27188386)
- [NOG protein co-treated with trichostatin A co-treated with dorsomorphin co-treated with 4-(5-benzo(1,3)dioxol-5-yl-4-pyridin-2-yl-1H-imidazol-2-yl)benzamide] results in decreased expression of TMSB15A mRNA (PMID 27188386)
- [NOG protein co-treated with trichostatin A co-treated with dorsomorphin co-treated with 4-(5-benzo(1,3)dioxol-5-yl-4-pyridin-2-yl-1H-imidazol-2-yl)benzamide] results in decreased expression of TMTC1 mRNA (PMID 27188386)
- [NOG protein co-treated with trichostatin A co-treated with dorsomorphin co-treated with 4-(5-benzo(1,3)dioxol-5-yl-4-pyridin-2-yl-1H-imidazol-2-yl)benzamide] results in decreased expression of TMTC2 mRNA (PMID 27188386)
- [NOG protein co-treated with trichostatin A co-treated with dorsomorphin co-treated with 4-(5-benzo(1,3)dioxol-5-yl-4-pyridin-2-yl-1H-imidazol-2-yl)benzamide] results in decreased expression of TMTC4 mRNA (PMID 27188386)
- [NOG protein co-treated with trichostatin A co-treated with dorsomorphin co-treated with 4-(5-benzo(1,3)dioxol-5-yl-4-pyridin-2-yl-1H-imidazol-2-yl)benzamide] results in decreased expression of TNNI3 mRNA (PMID 27188386)
- [NOG protein co-treated with trichostatin A co-treated with dorsomorphin co-treated with 4-(5-benzo(1,3)dioxol-5-yl-4-pyridin-2-yl-1H-imidazol-2-yl)benzamide] results in decreased expression of TNRC6C mRNA (PMID 27188386)
- [NOG protein co-treated with trichostatin A co-treated with dorsomorphin co-treated with 4-(5-benzo(1,3)dioxol-5-yl-4-pyridin-2-yl-1H-imidazol-2-yl)benzamide] results in decreased expression of TOP1 mRNA (PMID 27188386)
- [NOG protein co-treated with trichostatin A co-treated with dorsomorphin co-treated with 4-(5-benzo(1,3)dioxol-5-yl-4-pyridin-2-yl-1H-imidazol-2-yl)benzamide] results in decreased expression of TOX3 mRNA (PMID 27188386)
- [NOG protein co-treated with trichostatin A co-treated with dorsomorphin co-treated with 4-(5-benzo(1,3)dioxol-5-yl-4-pyridin-2-yl-1H-imidazol-2-yl)benzamide] results in decreased expression of TP53TG1 mRNA (PMID 27188386)
- [NOG protein co-treated with trichostatin A co-treated with dorsomorphin co-treated with 4-(5-benzo(1,3)dioxol-5-yl-4-pyridin-2-yl-1H-imidazol-2-yl)benzamide] results in decreased expression of TPBG mRNA (PMID 27188386)
- [NOG protein co-treated with trichostatin A co-treated with dorsomorphin co-treated with 4-(5-benzo(1,3)dioxol-5-yl-4-pyridin-2-yl-1H-imidazol-2-yl)benzamide] results in decreased expression of TPD52 mRNA (PMID 27188386)
- [NOG protein co-treated with trichostatin A co-treated with dorsomorphin co-treated with 4-(5-benzo(1,3)dioxol-5-yl-4-pyridin-2-yl-1H-imidazol-2-yl)benzamide] results in decreased expression of TPM1 mRNA (PMID 27188386)
- [NOG protein co-treated with trichostatin A co-treated with dorsomorphin co-treated with 4-(5-benzo(1,3)dioxol-5-yl-4-pyridin-2-yl-1H-imidazol-2-yl)benzamide] results in decreased expression of TPM4 mRNA (PMID 27188386)
- [NOG protein co-treated with trichostatin A co-treated with dorsomorphin co-treated with 4-(5-benzo(1,3)dioxol-5-yl-4-pyridin-2-yl-1H-imidazol-2-yl)benzamide] results in decreased expression of TPR mRNA (PMID 27188386)
- [NOG protein co-treated with trichostatin A co-treated with dorsomorphin co-treated with 4-(5-benzo(1,3)dioxol-5-yl-4-pyridin-2-yl-1H-imidazol-2-yl)benzamide] results in decreased expression of TPST2 mRNA (PMID 27188386)
- [NOG protein co-treated with trichostatin A co-treated with dorsomorphin co-treated with 4-(5-benzo(1,3)dioxol-5-yl-4-pyridin-2-yl-1H-imidazol-2-yl)benzamide] results in decreased expression of TRAF3IP2-AS1 mRNA (PMID 27188386)
- [NOG protein co-treated with trichostatin A co-treated with dorsomorphin co-treated with 4-(5-benzo(1,3)dioxol-5-yl-4-pyridin-2-yl-1H-imidazol-2-yl)benzamide] results in decreased expression of TRDMT1 mRNA (PMID 27188386)
- [NOG protein co-treated with trichostatin A co-treated with dorsomorphin co-treated with 4-(5-benzo(1,3)dioxol-5-yl-4-pyridin-2-yl-1H-imidazol-2-yl)benzamide] results in decreased expression of TRERF1 mRNA (PMID 27188386)
- [NOG protein co-treated with trichostatin A co-treated with dorsomorphin co-treated with 4-(5-benzo(1,3)dioxol-5-yl-4-pyridin-2-yl-1H-imidazol-2-yl)benzamide] results in decreased expression of TRIB1 mRNA (PMID 27188386)
- [NOG protein co-treated with trichostatin A co-treated with dorsomorphin co-treated with 4-(5-benzo(1,3)dioxol-5-yl-4-pyridin-2-yl-1H-imidazol-2-yl)benzamide] results in decreased expression of TRIM23 mRNA (PMID 27188386)
- [NOG protein co-treated with trichostatin A co-treated with dorsomorphin co-treated with 4-(5-benzo(1,3)dioxol-5-yl-4-pyridin-2-yl-1H-imidazol-2-yl)benzamide] results in decreased expression of TRIM36 mRNA (PMID 27188386)
- [NOG protein co-treated with trichostatin A co-treated with dorsomorphin co-treated with 4-(5-benzo(1,3)dioxol-5-yl-4-pyridin-2-yl-1H-imidazol-2-yl)benzamide] results in decreased expression of TRIM59 mRNA (PMID 27188386)
- [NOG protein co-treated with trichostatin A co-treated with dorsomorphin co-treated with 4-(5-benzo(1,3)dioxol-5-yl-4-pyridin-2-yl-1H-imidazol-2-yl)benzamide] results in decreased expression of TRMT1L mRNA (PMID 27188386)
- [NOG protein co-treated with trichostatin A co-treated with dorsomorphin co-treated with 4-(5-benzo(1,3)dioxol-5-yl-4-pyridin-2-yl-1H-imidazol-2-yl)benzamide] results in decreased expression of TRPC4 mRNA (PMID 27188386)
- [NOG protein co-treated with trichostatin A co-treated with dorsomorphin co-treated with 4-(5-benzo(1,3)dioxol-5-yl-4-pyridin-2-yl-1H-imidazol-2-yl)benzamide] results in decreased expression of TSC22D1 mRNA (PMID 27188386)
- [NOG protein co-treated with trichostatin A co-treated with dorsomorphin co-treated with 4-(5-benzo(1,3)dioxol-5-yl-4-pyridin-2-yl-1H-imidazol-2-yl)benzamide] results in decreased expression of TSHZ3 mRNA (PMID 27188386)
- [NOG protein co-treated with trichostatin A co-treated with dorsomorphin co-treated with 4-(5-benzo(1,3)dioxol-5-yl-4-pyridin-2-yl-1H-imidazol-2-yl)benzamide] results in decreased expression of TSPAN12 mRNA (PMID 27188386)
- [NOG protein co-treated with trichostatin A co-treated with dorsomorphin co-treated with 4-(5-benzo(1,3)dioxol-5-yl-4-pyridin-2-yl-1H-imidazol-2-yl)benzamide] results in decreased expression of TSPAN13 mRNA (PMID 27188386)
- [NOG protein co-treated with trichostatin A co-treated with dorsomorphin co-treated with 4-(5-benzo(1,3)dioxol-5-yl-4-pyridin-2-yl-1H-imidazol-2-yl)benzamide] results in decreased expression of TSPAN18 mRNA (PMID 27188386)
- [NOG protein co-treated with trichostatin A co-treated with dorsomorphin co-treated with 4-(5-benzo(1,3)dioxol-5-yl-4-pyridin-2-yl-1H-imidazol-2-yl)benzamide] results in decreased expression of TSPAN2 mRNA (PMID 27188386)
- [NOG protein co-treated with trichostatin A co-treated with dorsomorphin co-treated with 4-(5-benzo(1,3)dioxol-5-yl-4-pyridin-2-yl-1H-imidazol-2-yl)benzamide] results in decreased expression of TSPAN33 mRNA (PMID 27188386)
- [NOG protein co-treated with trichostatin A co-treated with dorsomorphin co-treated with 4-(5-benzo(1,3)dioxol-5-yl-4-pyridin-2-yl-1H-imidazol-2-yl)benzamide] results in decreased expression of TSPAN5 mRNA (PMID 27188386)
- [NOG protein co-treated with trichostatin A co-treated with dorsomorphin co-treated with 4-(5-benzo(1,3)dioxol-5-yl-4-pyridin-2-yl-1H-imidazol-2-yl)benzamide] results in decreased expression of TTBK2 mRNA (PMID 27188386)
- [NOG protein co-treated with trichostatin A co-treated with dorsomorphin co-treated with 4-(5-benzo(1,3)dioxol-5-yl-4-pyridin-2-yl-1H-imidazol-2-yl)benzamide] results in decreased expression of TTC28-AS1 mRNA (PMID 27188386)
- [NOG protein co-treated with trichostatin A co-treated with dorsomorphin co-treated with 4-(5-benzo(1,3)dioxol-5-yl-4-pyridin-2-yl-1H-imidazol-2-yl)benzamide] results in decreased expression of TTC32 mRNA (PMID 27188386)
- [NOG protein co-treated with trichostatin A co-treated with dorsomorphin co-treated with 4-(5-benzo(1,3)dioxol-5-yl-4-pyridin-2-yl-1H-imidazol-2-yl)benzamide] results in decreased expression of TTK mRNA (PMID 27188386)
- [NOG protein co-treated with trichostatin A co-treated with dorsomorphin co-treated with 4-(5-benzo(1,3)dioxol-5-yl-4-pyridin-2-yl-1H-imidazol-2-yl)benzamide] results in decreased expression of TTLL6 mRNA (PMID 27188386)
- [NOG protein co-treated with trichostatin A co-treated with dorsomorphin co-treated with 4-(5-benzo(1,3)dioxol-5-yl-4-pyridin-2-yl-1H-imidazol-2-yl)benzamide] results in decreased expression of TTYH1 mRNA (PMID 27188386)
- [NOG protein co-treated with trichostatin A co-treated with dorsomorphin co-treated with 4-(5-benzo(1,3)dioxol-5-yl-4-pyridin-2-yl-1H-imidazol-2-yl)benzamide] results in decreased expression of TUT4 mRNA (PMID 27188386)
- [NOG protein co-treated with trichostatin A co-treated with dorsomorphin co-treated with 4-(5-benzo(1,3)dioxol-5-yl-4-pyridin-2-yl-1H-imidazol-2-yl)benzamide] results in decreased expression of TVP23A mRNA (PMID 27188386)
- [NOG protein co-treated with trichostatin A co-treated with dorsomorphin co-treated with 4-(5-benzo(1,3)dioxol-5-yl-4-pyridin-2-yl-1H-imidazol-2-yl)benzamide] results in decreased expression of TYRO3 mRNA (PMID 27188386)
- [NOG protein co-treated with trichostatin A co-treated with dorsomorphin co-treated with 4-(5-benzo(1,3)dioxol-5-yl-4-pyridin-2-yl-1H-imidazol-2-yl)benzamide] results in decreased expression of UBE2E1 mRNA (PMID 27188386)
- [NOG protein co-treated with trichostatin A co-treated with dorsomorphin co-treated with 4-(5-benzo(1,3)dioxol-5-yl-4-pyridin-2-yl-1H-imidazol-2-yl)benzamide] results in decreased expression of UBE2E2 mRNA (PMID 27188386)
- [NOG protein co-treated with trichostatin A co-treated with dorsomorphin co-treated with 4-(5-benzo(1,3)dioxol-5-yl-4-pyridin-2-yl-1H-imidazol-2-yl)benzamide] results in decreased expression of UBE2I mRNA (PMID 27188386)
- [NOG protein co-treated with trichostatin A co-treated with dorsomorphin co-treated with 4-(5-benzo(1,3)dioxol-5-yl-4-pyridin-2-yl-1H-imidazol-2-yl)benzamide] results in decreased expression of UBE2J1 mRNA (PMID 27188386)
- [NOG protein co-treated with trichostatin A co-treated with dorsomorphin co-treated with 4-(5-benzo(1,3)dioxol-5-yl-4-pyridin-2-yl-1H-imidazol-2-yl)benzamide] results in decreased expression of UBE2W mRNA (PMID 27188386)
- [NOG protein co-treated with trichostatin A co-treated with dorsomorphin co-treated with 4-(5-benzo(1,3)dioxol-5-yl-4-pyridin-2-yl-1H-imidazol-2-yl)benzamide] results in decreased expression of UBR5 mRNA (PMID 27188386)
- [NOG protein co-treated with trichostatin A co-treated with dorsomorphin co-treated with 4-(5-benzo(1,3)dioxol-5-yl-4-pyridin-2-yl-1H-imidazol-2-yl)benzamide] results in decreased expression of UHMK1 mRNA (PMID 27188386)
- [NOG protein co-treated with trichostatin A co-treated with dorsomorphin co-treated with 4-(5-benzo(1,3)dioxol-5-yl-4-pyridin-2-yl-1H-imidazol-2-yl)benzamide] results in decreased expression of UMAD1 mRNA (PMID 27188386)
- [NOG protein co-treated with trichostatin A co-treated with dorsomorphin co-treated with 4-(5-benzo(1,3)dioxol-5-yl-4-pyridin-2-yl-1H-imidazol-2-yl)benzamide] results in decreased expression of UNC5D mRNA (PMID 27188386)
- [NOG protein co-treated with trichostatin A co-treated with dorsomorphin co-treated with 4-(5-benzo(1,3)dioxol-5-yl-4-pyridin-2-yl-1H-imidazol-2-yl)benzamide] results in decreased expression of UPP1 mRNA (PMID 27188386)
- [NOG protein co-treated with trichostatin A co-treated with dorsomorphin co-treated with 4-(5-benzo(1,3)dioxol-5-yl-4-pyridin-2-yl-1H-imidazol-2-yl)benzamide] results in decreased expression of USP34 mRNA (PMID 27188386)
- [NOG protein co-treated with trichostatin A co-treated with dorsomorphin co-treated with 4-(5-benzo(1,3)dioxol-5-yl-4-pyridin-2-yl-1H-imidazol-2-yl)benzamide] results in decreased expression of USP42 mRNA (PMID 27188386)
- [NOG protein co-treated with trichostatin A co-treated with dorsomorphin co-treated with 4-(5-benzo(1,3)dioxol-5-yl-4-pyridin-2-yl-1H-imidazol-2-yl)benzamide] results in decreased expression of USP44 mRNA (PMID 27188386)
- [NOG protein co-treated with trichostatin A co-treated with dorsomorphin co-treated with 4-(5-benzo(1,3)dioxol-5-yl-4-pyridin-2-yl-1H-imidazol-2-yl)benzamide] results in decreased expression of USP49 mRNA (PMID 27188386)
- [NOG protein co-treated with trichostatin A co-treated with dorsomorphin co-treated with 4-(5-benzo(1,3)dioxol-5-yl-4-pyridin-2-yl-1H-imidazol-2-yl)benzamide] results in decreased expression of VAMP1 mRNA (PMID 27188386)
- [NOG protein co-treated with trichostatin A co-treated with dorsomorphin co-treated with 4-(5-benzo(1,3)dioxol-5-yl-4-pyridin-2-yl-1H-imidazol-2-yl)benzamide] results in decreased expression of VAPB mRNA (PMID 27188386)
- [NOG protein co-treated with trichostatin A co-treated with dorsomorphin co-treated with 4-(5-benzo(1,3)dioxol-5-yl-4-pyridin-2-yl-1H-imidazol-2-yl)benzamide] results in decreased expression of VAT1L mRNA (PMID 27188386)
- [NOG protein co-treated with trichostatin A co-treated with dorsomorphin co-treated with 4-(5-benzo(1,3)dioxol-5-yl-4-pyridin-2-yl-1H-imidazol-2-yl)benzamide] results in decreased expression of VEZT mRNA (PMID 27188386)
- [NOG protein co-treated with trichostatin A co-treated with dorsomorphin co-treated with 4-(5-benzo(1,3)dioxol-5-yl-4-pyridin-2-yl-1H-imidazol-2-yl)benzamide] results in decreased expression of VOPP1 mRNA (PMID 27188386)
- [NOG protein co-treated with trichostatin A co-treated with dorsomorphin co-treated with 4-(5-benzo(1,3)dioxol-5-yl-4-pyridin-2-yl-1H-imidazol-2-yl)benzamide] results in decreased expression of VPS37A mRNA (PMID 27188386)
- [NOG protein co-treated with trichostatin A co-treated with dorsomorphin co-treated with 4-(5-benzo(1,3)dioxol-5-yl-4-pyridin-2-yl-1H-imidazol-2-yl)benzamide] results in decreased expression of VPS37D mRNA (PMID 27188386)
- [NOG protein co-treated with trichostatin A co-treated with dorsomorphin co-treated with 4-(5-benzo(1,3)dioxol-5-yl-4-pyridin-2-yl-1H-imidazol-2-yl)benzamide] results in decreased expression of VPS50 mRNA (PMID 27188386)
- [NOG protein co-treated with trichostatin A co-treated with dorsomorphin co-treated with 4-(5-benzo(1,3)dioxol-5-yl-4-pyridin-2-yl-1H-imidazol-2-yl)benzamide] results in decreased expression of VSNL1 mRNA (PMID 27188386)
- [NOG protein co-treated with trichostatin A co-treated with dorsomorphin co-treated with 4-(5-benzo(1,3)dioxol-5-yl-4-pyridin-2-yl-1H-imidazol-2-yl)benzamide] results in decreased expression of WAC mRNA (PMID 27188386)
- [NOG protein co-treated with trichostatin A co-treated with dorsomorphin co-treated with 4-(5-benzo(1,3)dioxol-5-yl-4-pyridin-2-yl-1H-imidazol-2-yl)benzamide] results in decreased expression of WASF1 mRNA (PMID 27188386)
- [NOG protein co-treated with trichostatin A co-treated with dorsomorphin co-treated with 4-(5-benzo(1,3)dioxol-5-yl-4-pyridin-2-yl-1H-imidazol-2-yl)benzamide] results in decreased expression of WASF3 mRNA (PMID 27188386)
- [NOG protein co-treated with trichostatin A co-treated with dorsomorphin co-treated with 4-(5-benzo(1,3)dioxol-5-yl-4-pyridin-2-yl-1H-imidazol-2-yl)benzamide] results in decreased expression of WDFY1 mRNA (PMID 27188386)
- [NOG protein co-treated with trichostatin A co-treated with dorsomorphin co-treated with 4-(5-benzo(1,3)dioxol-5-yl-4-pyridin-2-yl-1H-imidazol-2-yl)benzamide] results in decreased expression of WDHD1 mRNA (PMID 27188386)
- [NOG protein co-treated with trichostatin A co-treated with dorsomorphin co-treated with 4-(5-benzo(1,3)dioxol-5-yl-4-pyridin-2-yl-1H-imidazol-2-yl)benzamide] results in decreased expression of WDR76 mRNA (PMID 27188386)
- [NOG protein co-treated with trichostatin A co-treated with dorsomorphin co-treated with 4-(5-benzo(1,3)dioxol-5-yl-4-pyridin-2-yl-1H-imidazol-2-yl)benzamide] results in decreased expression of WIPF1 mRNA (PMID 27188386)
- [NOG protein co-treated with trichostatin A co-treated with dorsomorphin co-treated with 4-(5-benzo(1,3)dioxol-5-yl-4-pyridin-2-yl-1H-imidazol-2-yl)benzamide] results in decreased expression of WNK1 mRNA (PMID 27188386)
- [NOG protein co-treated with trichostatin A co-treated with dorsomorphin co-treated with 4-(5-benzo(1,3)dioxol-5-yl-4-pyridin-2-yl-1H-imidazol-2-yl)benzamide] results in decreased expression of WNK3 mRNA (PMID 27188386)
- [NOG protein co-treated with trichostatin A co-treated with dorsomorphin co-treated with 4-(5-benzo(1,3)dioxol-5-yl-4-pyridin-2-yl-1H-imidazol-2-yl)benzamide] results in decreased expression of WNT5B mRNA (PMID 27188386)
- [NOG protein co-treated with trichostatin A co-treated with dorsomorphin co-treated with 4-(5-benzo(1,3)dioxol-5-yl-4-pyridin-2-yl-1H-imidazol-2-yl)benzamide] results in decreased expression of WSCD1 mRNA (PMID 27188386)
- [NOG protein co-treated with trichostatin A co-treated with dorsomorphin co-treated with 4-(5-benzo(1,3)dioxol-5-yl-4-pyridin-2-yl-1H-imidazol-2-yl)benzamide] results in decreased expression of XYLT1 mRNA (PMID 27188386)
- [NOG protein co-treated with trichostatin A co-treated with dorsomorphin co-treated with 4-(5-benzo(1,3)dioxol-5-yl-4-pyridin-2-yl-1H-imidazol-2-yl)benzamide] results in decreased expression of YEATS4 mRNA (PMID 27188386)
- [NOG protein co-treated with trichostatin A co-treated with dorsomorphin co-treated with 4-(5-benzo(1,3)dioxol-5-yl-4-pyridin-2-yl-1H-imidazol-2-yl)benzamide] results in decreased expression of YPEL1 mRNA (PMID 27188386)
- [NOG protein co-treated with trichostatin A co-treated with dorsomorphin co-treated with 4-(5-benzo(1,3)dioxol-5-yl-4-pyridin-2-yl-1H-imidazol-2-yl)benzamide] results in decreased expression of YPEL2 mRNA (PMID 27188386)
- [NOG protein co-treated with trichostatin A co-treated with dorsomorphin co-treated with 4-(5-benzo(1,3)dioxol-5-yl-4-pyridin-2-yl-1H-imidazol-2-yl)benzamide] results in decreased expression of ZBED6 mRNA (PMID 27188386)
- [NOG protein co-treated with trichostatin A co-treated with dorsomorphin co-treated with 4-(5-benzo(1,3)dioxol-5-yl-4-pyridin-2-yl-1H-imidazol-2-yl)benzamide] results in decreased expression of ZBTB16 mRNA (PMID 27188386)
- [NOG protein co-treated with trichostatin A co-treated with dorsomorphin co-treated with 4-(5-benzo(1,3)dioxol-5-yl-4-pyridin-2-yl-1H-imidazol-2-yl)benzamide] results in decreased expression of ZBTB21 mRNA (PMID 27188386)
- [NOG protein co-treated with trichostatin A co-treated with dorsomorphin co-treated with 4-(5-benzo(1,3)dioxol-5-yl-4-pyridin-2-yl-1H-imidazol-2-yl)benzamide] results in decreased expression of ZBTB26 mRNA (PMID 27188386)
- [NOG protein co-treated with trichostatin A co-treated with dorsomorphin co-treated with 4-(5-benzo(1,3)dioxol-5-yl-4-pyridin-2-yl-1H-imidazol-2-yl)benzamide] results in decreased expression of ZBTB46 mRNA (PMID 27188386)
- [NOG protein co-treated with trichostatin A co-treated with dorsomorphin co-treated with 4-(5-benzo(1,3)dioxol-5-yl-4-pyridin-2-yl-1H-imidazol-2-yl)benzamide] results in decreased expression of ZC3H12C mRNA (PMID 27188386)
- [NOG protein co-treated with trichostatin A co-treated with dorsomorphin co-treated with 4-(5-benzo(1,3)dioxol-5-yl-4-pyridin-2-yl-1H-imidazol-2-yl)benzamide] results in decreased expression of ZDHHC2 mRNA (PMID 27188386)
- [NOG protein co-treated with trichostatin A co-treated with dorsomorphin co-treated with 4-(5-benzo(1,3)dioxol-5-yl-4-pyridin-2-yl-1H-imidazol-2-yl)benzamide] results in decreased expression of ZEB1-AS1 mRNA (PMID 27188386)
- [NOG protein co-treated with trichostatin A co-treated with dorsomorphin co-treated with 4-(5-benzo(1,3)dioxol-5-yl-4-pyridin-2-yl-1H-imidazol-2-yl)benzamide] results in decreased expression of ZEB1 mRNA (PMID 27188386)
- [NOG protein co-treated with trichostatin A co-treated with dorsomorphin co-treated with 4-(5-benzo(1,3)dioxol-5-yl-4-pyridin-2-yl-1H-imidazol-2-yl)benzamide] results in decreased expression of ZFHX4 mRNA (PMID 27188386)
- [NOG protein co-treated with trichostatin A co-treated with dorsomorphin co-treated with 4-(5-benzo(1,3)dioxol-5-yl-4-pyridin-2-yl-1H-imidazol-2-yl)benzamide] results in decreased expression of ZFP14 mRNA (PMID 27188386)
- [NOG protein co-treated with trichostatin A co-treated with dorsomorphin co-treated with 4-(5-benzo(1,3)dioxol-5-yl-4-pyridin-2-yl-1H-imidazol-2-yl)benzamide] results in decreased expression of ZFP2 mRNA (PMID 27188386)
- [NOG protein co-treated with trichostatin A co-treated with dorsomorphin co-treated with 4-(5-benzo(1,3)dioxol-5-yl-4-pyridin-2-yl-1H-imidazol-2-yl)benzamide] results in decreased expression of ZFP30 mRNA (PMID 27188386)
- [NOG protein co-treated with trichostatin A co-treated with dorsomorphin co-treated with 4-(5-benzo(1,3)dioxol-5-yl-4-pyridin-2-yl-1H-imidazol-2-yl)benzamide] results in decreased expression of ZFP37 mRNA (PMID 27188386)
- [NOG protein co-treated with trichostatin A co-treated with dorsomorphin co-treated with 4-(5-benzo(1,3)dioxol-5-yl-4-pyridin-2-yl-1H-imidazol-2-yl)benzamide] results in decreased expression of ZFP69B mRNA (PMID 27188386)
- [NOG protein co-treated with trichostatin A co-treated with dorsomorphin co-treated with 4-(5-benzo(1,3)dioxol-5-yl-4-pyridin-2-yl-1H-imidazol-2-yl)benzamide] results in decreased expression of ZFR mRNA (PMID 27188386)
- [NOG protein co-treated with trichostatin A co-treated with dorsomorphin co-treated with 4-(5-benzo(1,3)dioxol-5-yl-4-pyridin-2-yl-1H-imidazol-2-yl)benzamide] results in decreased expression of ZFYVE16 mRNA (PMID 27188386)
- [NOG protein co-treated with trichostatin A co-treated with dorsomorphin co-treated with 4-(5-benzo(1,3)dioxol-5-yl-4-pyridin-2-yl-1H-imidazol-2-yl)benzamide] results in decreased expression of ZIC2 mRNA (PMID 27188386)
- [NOG protein co-treated with trichostatin A co-treated with dorsomorphin co-treated with 4-(5-benzo(1,3)dioxol-5-yl-4-pyridin-2-yl-1H-imidazol-2-yl)benzamide] results in decreased expression of ZKSCAN5 mRNA (PMID 27188386)
- [NOG protein co-treated with trichostatin A co-treated with dorsomorphin co-treated with 4-(5-benzo(1,3)dioxol-5-yl-4-pyridin-2-yl-1H-imidazol-2-yl)benzamide] results in decreased expression of ZMYM5 mRNA (PMID 27188386)
- [NOG protein co-treated with trichostatin A co-treated with dorsomorphin co-treated with 4-(5-benzo(1,3)dioxol-5-yl-4-pyridin-2-yl-1H-imidazol-2-yl)benzamide] results in decreased expression of ZMYM6 mRNA (PMID 27188386)
- [NOG protein co-treated with trichostatin A co-treated with dorsomorphin co-treated with 4-(5-benzo(1,3)dioxol-5-yl-4-pyridin-2-yl-1H-imidazol-2-yl)benzamide] results in decreased expression of ZMYND11 mRNA (PMID 27188386)
- [NOG protein co-treated with trichostatin A co-treated with dorsomorphin co-treated with 4-(5-benzo(1,3)dioxol-5-yl-4-pyridin-2-yl-1H-imidazol-2-yl)benzamide] results in decreased expression of ZNF101 mRNA (PMID 27188386)
- [NOG protein co-treated with trichostatin A co-treated with dorsomorphin co-treated with 4-(5-benzo(1,3)dioxol-5-yl-4-pyridin-2-yl-1H-imidazol-2-yl)benzamide] results in decreased expression of ZNF214 mRNA (PMID 27188386)
- [NOG protein co-treated with trichostatin A co-treated with dorsomorphin co-treated with 4-(5-benzo(1,3)dioxol-5-yl-4-pyridin-2-yl-1H-imidazol-2-yl)benzamide] results in decreased expression of ZNF219 mRNA (PMID 27188386)
- [NOG protein co-treated with trichostatin A co-treated with dorsomorphin co-treated with 4-(5-benzo(1,3)dioxol-5-yl-4-pyridin-2-yl-1H-imidazol-2-yl)benzamide] results in decreased expression of ZNF226 mRNA (PMID 27188386)
- [NOG protein co-treated with trichostatin A co-treated with dorsomorphin co-treated with 4-(5-benzo(1,3)dioxol-5-yl-4-pyridin-2-yl-1H-imidazol-2-yl)benzamide] results in decreased expression of ZNF22 mRNA (PMID 27188386)
- [NOG protein co-treated with trichostatin A co-treated with dorsomorphin co-treated with 4-(5-benzo(1,3)dioxol-5-yl-4-pyridin-2-yl-1H-imidazol-2-yl)benzamide] results in decreased expression of ZNF254 mRNA (PMID 27188386)
- [NOG protein co-treated with trichostatin A co-treated with dorsomorphin co-treated with 4-(5-benzo(1,3)dioxol-5-yl-4-pyridin-2-yl-1H-imidazol-2-yl)benzamide] results in decreased expression of ZNF287 mRNA (PMID 27188386)
